Asb7 mouse PMID:33251222
Organism: Mus musculus
Type: Gene Ontology causal activity model

Activities:
1. activity of Asb7 [PMID 33251222]
   is causally upstream of or within cytoskeleton organization [PMID 33251222]

2. activity of Asb7 [PMID 33251222]
   is causally upstream of or within oocyte maturation [PMID 33251222]

3. activity of Asb7 [PMID 33251222]
   is causally upstream of or within meiotic cell cycle [PMID 33251222]

4. activity of Asb7 [PMID 33251222]
   is causally upstream of or within meiotic spindle organization [PMID 33251222]

5. activity of Asb7 [PMID 33251222]
   is causally upstream of or within metaphase chromosome alignment [PMID 33251222]

6. activity of Asb7 [PMID 33251222]
   is causally upstream of or within cortical actin cytoskeleton organization [PMID 33251222]

7. activity of Asb7 [PMID 33251222]
   is causally upstream of or within chromosome organization [PMID 33251222]

8. activity of Asb7 [PMID 33251222]
   is causally upstream of or within attachment of spindle microtubules to kinetochore [PMID 33251222]

9. activity of Asb7 [PMID 33251222]
   is causally upstream of or within meiotic spindle assembly [PMID 33251222]
Other statements:
- Asb7
- meiotic cell cycle
- molecular_function

Gene products: Asb7